tetraethylammonium
Type: synthetic organic

Targets:
1. KCa1.1 [KCNMA1] (channel blocker, non-selective; human)
2. KCa2.1 [KCNN1] (channel blocker; pIC50 2.7; human; PMID 20359520)
3. KCa2.2 [KCNN2] (channel blocker; pIC50 2.7; human; PMID 20359520)
4. KCa2.3 [KCNN3] (channel blocker; pIC50 2.7; human; PMID 20359520)
5. Kir2.3 [KCNJ4] (channel blocker, antagonist; pKi 4.2; human; PMID 8051145)
6. KNa1.1 [Kcnt1] (channel blocker, antagonist, non-selective; pIC50 1.7-2.0; rat; PMID 15979166)
7. KNa1.2 [Kcnt2] (channel blocker, inhibition; rat; PMID 16687497)
8. KNa1.2 [KCNT2] (channel blocker, inhibition, non-selective; human; PMID 16687497)
9. Kv1.1 [Kcna1] (channel blocker, inhibition, non-selective; pKd 3.5; mouse; PMID 7517498)
10. Kv1.3 [Kcna3] (channel blocker, non-selective; pKd 2.0; mouse; PMID 7517498)
11. Kv1.6 [KCNA6] (channel blocker, non-selective; pIC50 2.2; human; PMID 2347305)
12. Kv1.7 [KCNA7] (channel blocker; pKd 4.1; human; PMID 11896454)
13. Kv1.7 [Kcna7] (channel blocker; pIC50 1.1; mouse; PMID 9488722)
14. Kv1.8 [KCNA10] (channel blocker; pIC50 1.3; human; PMID 10836990)
15. Kv2.1 [Kcnb1] (channel blocker, pore blocker, non-selective; pIC50 2.0; rat; PMID 16478442)
16. Kv2.2 [KCNB2] (channel blocker, non-selective; pIC50 2.6; human; PMID 9612272)
17. Kv3.1 [Kcnc1] (channel blocker, non-selective; pIC50 3.7; mouse; PMID 7517498)
18. Kv3.2 [Kcnc2] (channel blocker, non-selective; pIC50 4.2; rat; PMID 11790809)
19. Kv3.3 [Kcnc3] (channel blocker, non-selective; pIC50 3.9; rat; PMID 1381835)
20. Kv3.4 [Kcnc4] (channel blocker, non-selective; pIC50 3.5; rat; PMID 1840526, 1378392)
21. Kv4.1 [KCND1] (channel blocker; pIC50 2.0; human; PMID 12349911)
22. Kv7.2 [KCNQ2] (channel blocker, non-selective; pIC50 3.5-3.9; human; PMID 10711337, 10953053)
23. Kv7.3 [KCNQ3] (channel blocker; pIC50 1.5; human; PMID 10711337)
24. Kv7.4 [KCNQ4] (channel blocker, non-selective; pIC50 1.3; human; PMID 18786918)
25. Kv7.5 [KCNQ5] (channel blocker; pIC50 1.1-1.5; human; PMID 10787416, 10816588)
26. TRPV2 [Trpv2] (channel blocker, inhibition; mouse; PMID 17673572)